# L-817,818
Type: synthetic organic

Targets:
- SST1 receptor [SSTR1] (agonist, full agonist; pKi 8.5; human; PMID 9784130)
- SST5 receptor [SSTR5] (agonist, full agonist, selective; pKi 9.4; human; PMID 9784130)